pentose phosphate pathway (oxidative branch) I

Organisms with evidence: Arabidopsis thaliana
Source: PlantCyc 17.0

Identifier: OXIDATIVEPENT-PWY
Pathway class: Pentose Phosphate Pathways
Part of: pentose phosphate pathway
Linked pathways: β-D-glucose 6-phosphate -> sucrose degradation III (sucrose invertase); D-ribulose 5-phosphate -> pentose phosphate pathway (non-oxidative branch) I
References: PMID 9208916, 16663058, 19744161, 12228497

Summary:
General Information: The pentose phosphate pathway is an alternative way of oxidizing glucose. This oxidation is coupled with NADPH synthesis. The pathway has two primary reaction sequences: the pentose phosphate pathway (oxidative branch) I and the pentose phosphate pathway (non-oxidative branch). In the former (the branch represented here), β-D-glucose 6-phosphate is oxidized to D-ribulose 5-phosphate; this step is the source of reducing equivalents for biosynthesis reactions in the shape of NADPH. The subsequent non-oxidative portion represents a series of transaldolase and transketolase reactions, in which D-ribulose 5-phosphate is converted into β-D-fructofuranose 6-phosphate and D-glyceraldehyde 3-phosphate. As a result this pathway is a source of reducing power and is also important for the conversion of hexoses to pentoses. This pathway is usually understood to be cytosolic. However, it was shown in spinach that the complete set of pentose phosphate pathway enzymes could be found in the chloroplasts of leaf cells, whereas only enzymes covering the first two steps of the pathway could be found in the cytosol [PMID 12228497].

Reaction steps:
1. D-glucopyranose 6-phosphate + NADP+ => 6-phospho D-glucono-1,5-lactone + NADPH + H+ (EC 1.1.1.49; GLU6PDEHYDROG-RXN)
   enzyme: glucose-6-phosphate 1-dehydrogenase [Arabidopsis thaliana], encoded by G6PD1 (AT5G35790), G6PD3 (AT1G24280), G6PD2 (AT5G13110); located in plastid; evidence: PMID 15634201. Note: The enzyme encoded by this gene was recombinant expressed in E. coli and purified by affinity chromatography. The enzyme lost activity rapidly upon storage at 4°C, -20°C with or without 20% glycerol, or -80°C following snap-freezing. It utilized NADP+ but not NAD+ in a concentration-dependent manner and showed a concentration- dependent competitive inhibition by NADPH indicative of feedback inhibition by NADPH.
   enzyme: glucose-6-phosphate 1-dehydrogenase [Arabidopsis thaliana], encoded by G6PD6 (AT5G40760), G6PD5 (AT3G27300); located in cytosol; evidence: PMID 15634201. Note: The enzyme encoded by this gene was recombinant expressed in E. coli and purified by affinity chromatography. The enzyme lost activity rapidly upon storage at 4°C, -20°C with or without 20% glycerol, or -80°C following snap-freezing. It utilized NADP+ but not NAD+ in a concentration-dependent manner and showed a concentration- dependent competitive inhibition by NADPH indicative of feedback inhibition by NADPH.
2. 6-phospho D-glucono-1,5-lactone + H2O => H+ + D-gluconate 6-phosphate (EC 3.1.1.31; 6PGLUCONOLACT-RXN)
   no enzyme is linked to this step in the database
3. D-gluconate 6-phosphate + NADP+ => D-ribulose 5-phosphate + CO2 + NADPH (EC 1.1.1.44; RXN-9952)
   no enzyme is linked to this step in the database

Genes (5): G6PD1, G6PD3, G6PD2, G6PD6, G6PD5
